Measured equilibrium constants and enthalpies of enzyme-catalysed reactions
ATP(aq) + D-ribose 5-phosphate(aq) = AMP(aq) + 5-phospho--D-ribose 1-diphosphate(aq)
  Kim Y.-A.; King M.T.; Teague W.E. Jr.; Rufo G.A. Jr.; Veech R.L.; Passonneau J.V.; Am. J. Physiol.; 262 E344 (1992). Method: spectrophotometry and fluorimetry. Buffer: {Tris (0.025 mol dm-3) + HCl} and {(Na2HPO4 + NaH2PO4) (0.060 mol dm-3)}.
  - K' 64.8, T 311.15 K, pH 7.4, pMg 3, I 0.25 M, rating A
ATP(aq) + D-ribose 5-phosphate(aq) = AMP(aq) + 5-phospho--D-ribose 1-diphosphate(aq)
  Switzer R.L.; J. Biol. Chem.; 244 2854 (1969). Method: enzymatic assay and spectrophotometry. Buffer: potassium phosphate (0.050 mol dm-3).
  - K' 28.6, T 310.15 K, pH 7.5, rating A

Thermodynamics of the reactions of ribose-phosphate pyrophosphokinase (EC 2.7.6.1), NIST TECRDB.